Organism: Homo sapiens
Source: HPA subcellular, additional location

Members (13):
- ANLN, AURKB, CHMP5, DEFA5, DTNBP1, LBX2, LYRM1, MED9, NAT10, NEFL, SAFB, TMEM86B, ZNF214

Category: Midbody